Organism: Plasmodium falciparum 3D7
Source: Malaria Parasite Metabolic Pathways (MPMP)

Proteins in the map (part 2 of 2):
- PF3D7_1128700: GPI-anchor transamidase
- PF3D7_1129200: 26S proteasome regulatory subunit RPN7, putative
- PF3D7_1129400: RNA (cytosine-C(5))-methyltransferase, putative
- PF3D7_1129500: A/G-specific adenine glycosylase, putative
- PF3D7_1130200: 60S ribosomal protein P0
- PF3D7_1130400: 26S protease regulatory subunit 6A, putative
- PF3D7_1132200: T-complex protein 1 subunit alpha
- PF3D7_1132700: 50s ribosomal protein l2, putative
- PF3D7_1132900: glycine cleavage system H protein
- PF3D7_1133400: apical membrane antigen 1
- PF3D7_1134000: PfHsp70-3
- PF3D7_1134800: coatomer subunit delta
- PF3D7_1136000: conserved Plasmodium protein, unknown function
- PF3D7_1136500: casein kinase 1
- PF3D7_1136800: DnaJ protein, putative
- PF3D7_1136900: subtilisin-like protease 2
- PF3D7_1137100: ribosomal protein s9, mitochondrial, putative
- PF3D7_1137500: ribosomal protein s14, apicoplast, putative
- PF3D7_1138100: ubiquitin-related modifier 1, putative
- PF3D7_1139100: RNA-binding protein, putative
- PF3D7_1140100: V-type proton ATPase subunit F, putative
- PF3D7_1141600: dolichol-phosphate mannosyltransferase
- PF3D7_1142600: 60S ribosomal protein L35ae, putative
- PF3D7_1143300: DNA-directed RNA polymerases I and III subunit RPAC1, putative
- PF3D7_1144000: 40S ribosomal protein S21
- PF3D7_1146600: ooocyst rupture protein 1, putative
- PF3D7_1147800: membrane associated erythrocyte binding-like protein
- PF3D7_1148700: Plasmodium exported protein (PHISTc), unknown function gametocyte exported protein 12
- PF3D7_1148800: Plasmodium exported protein (hyp11), unknown function
- PF3D7_1202200: mitochondrial phosphate carrier protein, MPC
- PF3D7_1203900: ubiquitin-conjugating enzyme E2
- PF3D7_1204300: eukaryotic translation initiation factor 5A
- PF3D7_1205500: zinc finger protein, putative
- PF3D7_1206000: shewanella-like protein phosphatase 2
- PF3D7_1206200: eukaryotic translation initiation factor 3 subunit C, putative
- PF3D7_1206700: eukaryotic translation initiation factor 5, putative
- PF3D7_1207000: conserved Plasmodium protein, unknown function
- PF3D7_1207600: tRNA dimethylallyltransferase, putative
- PF3D7_1209200: U6 snRNA-associated Sm-like protein LSm7, putative
- PF3D7_1210000: 50S ribosomal protein L1, apicoplast, putative
- PF3D7_1210900: GPI mannosyltransferase I
- PF3D7_1211800: polyubiquitin
- PF3D7_1211900: non-SERCA-type Ca2+ -transporting P-ATPase, ATP4
- PF3D7_1212000: glutathione peroxidase-like thioredoxin peroxidase
- PF3D7_1212800: succinate dehydrogenase [ubiquinone] iron-sulfur subunit, mitochondrial
- PF3D7_1213600: dynein light chain 1, putative
- PF3D7_1213800: prolyl-tRNA synthetase proline--tRNA ligase
- PF3D7_1215000: thioredoxin peroxidase 2
- PF3D7_1216000: serine--tRNA ligase, putative
- PF3D7_1217300: GTP-binding protein ENGA
- PF3D7_1217400: conserved Plasmodium protein, unknown function
- PF3D7_1218600: arginine-tRNA ligase; arginyl-tRNA synthetase
- PF3D7_1219100: clathrin heavy chain, putative
- PF3D7_1220100: pre-mRNA-processing factor 17, putative
- PF3D7_1220500: ribosome biogenesis protein TSR3, putative
- PF3D7_1222300: endoplasmin, putative
- PF3D7_1223300: DNA gyrase subunit A
- PF3D7_1223700: vacuolar iron transporter. VIT
- PF3D7_1223900: 50S ribosomal protein L24, putative
- PF3D7_1224000: GTP cyclohydrolase I
- PF3D7_1225800: ubiquitin-activating enzyme E1
- PF3D7_1226300: haloacid dehalogenase-like hydrolase, putative
- PF3D7_1227800: elongator complex protein 3, putative
- PF3D7_1228600: merozoite surface protein 9
- PF3D7_1229500: T-complex protein 1 subunit gamma
- PF3D7_1230400: ATP-dependent protease subunit ClpQ
- PF3D7_1230600: RNA cytosine C(5)-methyltransferase, putative
- PF3D7_1230700: protein transport protein SEC13
- PF3D7_1232100: 60 kDa chaperonin
- PF3D7_1232200: dihydrolipoyl dehydrogenase, mitochondrial
- PF3D7_1232300: cytochrome b5, putative
- PF3D7_1233000: elongation factor G
- PF3D7_1233900: sentrin-specific protease 1
- PF3D7_1235300: CCR4-NOT transcription complex subunit 4, putative
- PF3D7_1235600: serine hydroxymethyltransferase
- PF3D7_1235700: ATP synthase subunit beta, mitochondrial
- PF3D7_1236700: S-adenosyl-methyltransferase, putative
- PF3D7_1237800: ubiquitin-like modifier HUB1, putative
- PF3D7_1238100: calcyclin binding protein, putative
- PF3D7_1239700: ATP-dependent zinc metalloprotease FTSH 1
- PF3D7_1242200: queuine tRNA-ribosyltransferase, putative
- PF3D7_1242800: rab specific GDP dissociation inhibitor
- PF3D7_1243800: WD repeat-containing protein 82, putative
- PF3D7_1244000: glucose inhibited division protein a homologue, putative
- PF3D7_1245400: 50S ribosomal protein L3, mitochondrial, putative
- PF3D7_1246500: methyltransferase, putative
- PF3D7_1248200: RNA-binding protein, putative
- PF3D7_1248500: bax inhibitor 1, putative
- PF3D7_1248900: 26S protease regulatory subunit 8, putative
- PF3D7_1251200: coronin
- PF3D7_1251300: thymidylate kinase
- PF3D7_1301200: glycophorin binding protein
- PF3D7_1301600: erythrocyte binding antigen-140
- PF3D7_1302800: 40S ribosomal protein S7, putative
- PF3D7_1303200: SNARE protein, putative
- PF3D7_1304500: small heat shock protein, putative
- PF3D7_1304700: cyclin
- PF3D7_1305600: site-2 protease s2p, putative
- PF3D7_1306400: 26S protease regulatory subunit 10B, putative; 26S proteasome AAA-ATPase subunit RPT4, putative
- PF3D7_1307800: centrosomal protein cep170, putative
- PF3D7_1308200: carbamoyl phosphate synthetase
- PF3D7_1308300: 40S ribosomal protein S27
- PF3D7_1309600: ribosomal RNA methyltransferase, putative
- PF3D7_1310000: ATP synthase subunit o, mitochondrial, putative
- PF3D7_1311300: ATP synthase subunit gamma, mitochondrial
- PF3D7_1311500: 26S protease regulatory subunit 7, putative; 26S proteasome AAA-ATPase subunit RPT1, putative
- PF3D7_1311800: M1-family alanyl aminopeptidase
- PF3D7_1311900: V-type proton ATPase catalytic subunit A
- PF3D7_1312000: malonyl CoA-acyl carrier protein transacylase precursor
- PF3D7_1312600: 2-oxoisovalerate dehydrogenase subunit alpha, mitochondrial, putative
- PF3D7_1312900: eukaryotic translation initation factor 4 gamma
- PF3D7_1313000: ubiquitin-like protein nedd8 Get5
- PF3D7_1313700: MAF-like protein, putative
- PF3D7_1314600: lipoate-protein ligase 1
- PF3D7_1315300: conserved Plasmodium protein, unknown function
- PF3D7_1315700: tRNA (adenine(58)-N(1))-methyltransferase catalytic subunit TRM61, putative
- PF3D7_1316600: CTP:phosphocholine cytidylyltransferase
- PF3D7_1317000: U4/U6.U5 tri-snRNP-associated protein 2, putative
- PF3D7_1317800: 40S ribosomal protein S19
- PF3D7_1318700: protein aap4
- PF3D7_1320100: ATP-dependent Clp protease adaptor protein ClpS, putative
- PF3D7_1320800: dihydrolipoyllysine-residue succinyltransferase component of 2-oxoglutarate dehydrogenase complex
- PF3D7_1321100: protein kinase domain-containing protein, putative
- PF3D7_1323000: beta-hydroxyacyl-ACP dehydratase
- PF3D7_1323100: 60S ribosomal protein L6, putative
- PF3D7_1323400: 60S ribosomal protein L23
- PF3D7_1324200: micro-fibrillar-associated protein, putative
- PF3D7_1324800: dihydrofolate synthase/folylpolyglutamate synthase
- PF3D7_1324900: L-lactate dehydrogenase
- PF3D7_1325100: phosphoribosylpyrophosphate synthetase
- PF3D7_1325200: lactate dehydrogenase
- PF3D7_1328100: proteasome subunit beta type-7, putative
- PF3D7_1329000: DNA-directed RNA polymerase III subunit RPC1, putative
- PF3D7_1330300: DnaJ protein, putative
- PF3D7_1331300: signal peptidase complex catalytic subunit SEC11
- PF3D7_1331800: 60S ribosomal protein L23, putative
- PF3D7_1332600: DNA-(apurinic or apyrimidinic site) lyase 1
- PF3D7_1332800: eukaryotic translation initiation factor 6, putative
- PF3D7_1332900: isoleucine--tRNA ligase, putative
- PF3D7_1335100: merozoite surface protein 7
- PF3D7_1335300: reticulocyte binding protein 2 homologue b, ALKBH5
- PF3D7_1335400: reticulocyte binding protein 2 homologue a
- PF3D7_1337000: mitochondrial intermediate peptidase, putative
- PF3D7_1337200: 1-deoxy-D-xylulose 5-phosphate synthase
- PF3D7_1338200: 60s ribosomal protein l6, putative
- PF3D7_1338300: elongation factor 1-gamma, putative
- PF3D7_1340100: exosome complex component RRP42, putative
- PF3D7_1340900: sodium-dependent phosphate transporter, PiT
- PF3D7_1341200: 60S ribosomal protein L18, putative
- PF3D7_1341300: 60S ribosomal protein L18-2, putative
- PF3D7_1341900: V-type proton ATPase subunit D, putative
- PF3D7_1342000: 40S ribosomal protein S6
- PF3D7_1342100: aconitate hydratase
- PF3D7_1344600: lipoyl synthase
- PF3D7_1344800: aspartate carbamoyltransferase
- PF3D7_1344900: conserved Plasmodium protein, unknown function
- PF3D7_1345700: isocitrate dehydrogenase [NADP], mitochondrial
- PF3D7_1346100: protein transport protein SEC61 subunit alpha
- PF3D7_1349700: peptidase, putative
- PF3D7_1350200: small nuclear ribonucleoprotein E, putative
- PF3D7_1351400: 60S ribosomal protein L17, putative
- PF3D7_1351600: glycerol kinase
- PF3D7_1353600: ER lumen protein retaining receptor
- PF3D7_1353800: proteasome subunit alpha type-4, putative
- PF3D7_1353900: proteasome subunit alpha type-7, putative
- PF3D7_1354500: adenylosuccinate synthetase
- PF3D7_1355100: DNA replication licensing factor MCM6
- PF3D7_1356300: ubiquitin-conjugating enzyme E2, putative
- PF3D7_1356900: protein kinase 5
- PF3D7_1357000: elongation factor 1-alpha
- PF3D7_1357100: elongation factor 1-alpha
- PF3D7_1357200: glutamate--tRNA ligase
- PF3D7_1357800: T-complex protein 1 subunit delta, tcp-1-delta
- PF3D7_1357900: pyrroline-5-carboxylate reductase, putative
- PF3D7_1358100: sas10 domain-containing protein, putative
- PF3D7_1358800: 40S ribosomal protein S15
- PF3D7_1358900: GTP-binding protein, putative
- PF3D7_1359300: exosome complex exonuclease RRP44
- PF3D7_1359600: conserved Plasmodium protein, unknown function
- PF3D7_1360200: ER membrane protein complex subunit 3, putative EMC3
- PF3D7_1360800: falcilysin
- PF3D7_1361900: proliferating cell nuclear antigen 1
- PF3D7_1362200: RuvB-like helicase 3
- PF3D7_1362300: transmembrane and coiled-coil domain-containing protein 1, putative
- PF3D7_1362400: calpain
- PF3D7_1364500: exosome complex component RRP45, putative
- PF3D7_1364800: DNA-directed RNA polymerases I, II, and III subunit RPABC1, putative
- PF3D7_1365400: adenylyltransferase and sulfurtransferase uba4, putative
- PF3D7_1365500: glycine cleavage system T protein, putative aminomethyltransferase, mitochondrial, putative
- PF3D7_1365900: ubiquitin-60S ribosomal protein L40
- PF3D7_1366500: nucleoside diphosphate kinase
- PF3D7_1366600: signal recognition particle receptor alpha subunit
- PF3D7_1367000: suppressor of kinetochore protein 1, putative
- PF3D7_1367100: U1 small nuclear ribonucleoprotein 70 kda homolog, putative
- PF3D7_1367700: alanine--tRNA ligase
- PF3D7_1368100: 26S proteasome regulatory subunit RPN11, putative
- PF3D7_1368200: ABC transporter E family member 1, putative
- PF3D7_1402300: 26S proteasome regulatory subunit RPN6
- PF3D7_1402500: ribosomal protein s27a, putative
- PF3D7_1404100: cytochrome c, putative
- PF3D7_1404900: conserved Plasmodium protein, unknown function
- PF3D7_1406000: RNA-binding protein 8a, putative
- PF3D7_1406600: ATP-dependent Clp protease regulatory subunit Clpc, putative
- PF3D7_1406700: vacuolar protein sorting-associated protein 29
- PF3D7_1406900: radical SAM protein, putative
- PF3D7_1407100: rRNA 2'-O-methyltransferase fibrillarin, putative
- PF3D7_1408100: plasmepsin III histo-aspartic protease
- PF3D7_1408600: 40S ribosomal protein S8e, putative
- PF3D7_1408900: tRNA-dihydrouridine synthase, putative
- PF3D7_1409300: DNA damage-inducible protein 1
- PF3D7_1410200: CTP synthase
- PF3D7_1410600: eukaryotic translation initiation factor 2 subunit gamma, putative
- PF3D7_1411600: GTP-binding protein protein obg1
- PF3D7_1412300: nuclear transport factor 2, putative
- PF3D7_1412600: deoxyhypusine synthase
- PF3D7_1412700: AAA family ATPase, putative
- PF3D7_1412800: peptide N-myristoyltransferase glycylpeptide N-tetradecanoyltransferase
- PF3D7_1414300: 60S ribosomal protein L10, putative
- PF3D7_1414800: small nuclear ribonucleoprotein-associated protein B, putative
- PF3D7_1414900: ATP-dependent protease, putative
- PF3D7_1415000: uracil-DNA glycosylase
- PF3D7_1415200: DNA-directed RNA polymerases I and III subunit RPAC2, putative
- PF3D7_1415300: RNA-binding protein Nova-1, putative
- PF3D7_1415800: ribosomal RNA small subunit methyltransferase a1
- PF3D7_1416800: lysine--tRNA ligase, putative
- PF3D7_1417500: H/ACA ribonucleoprotein complex subunit 4, putative
- PF3D7_1419800: glutathione reductase
- PF3D7_1420900: mannose-1-phosphate guanyltransferase, putative
- PF3D7_1424100: 60S ribosomal protein L5, putative
- PF3D7_1424400: 60S ribosomal protein L7-3, putative
- PF3D7_1426000: 60S ribosomal protein L21
- PF3D7_1426100: transcription factor btf3, putative
- PF3D7_1426900: cytochrome b-c1 complex subunit 6, putative
- PF3D7_1427300: conserved Plasmodium protein, unknown function
- PF3D7_1427500: DNA mismatch repair protein MSH2, putative
- PF3D7_1427800: exosome complex exonuclease RRP41, putative
- PF3D7_1428300: proliferation-associated protein 2g4, putative
- PF3D7_1428600: peptide chain release factor 1
- PF3D7_1429100: ribosomal protein l15, apicoplast, putative
- PF3D7_1431000: ribosomal protein L17, mitochondrial, putative
- PF3D7_1431600: succinyl-CoA ligase [ADP-forming] subunit beta
- PF3D7_1431700: 60S ribosomal protein L14, putative
- PF3D7_1432700: protein-L-isoaspartate(D-aspartate) O-methyltransferase, putative
- PF3D7_1433600: signal peptidase complex subunit spc1, putative
- PF3D7_1434200: calmodulin
- PF3D7_1434300: Hsp70/Hsp90 organizing protein
- PF3D7_1434700: mitochondrial import inner membrane translocase subunit TIM17, putative
- PF3D7_1436000: glucose-6-phosphate isomerase
- PF3D7_1436800: ATP-dependent Clp protease proteolytic subunit
- PF3D7_1437700: succinyl-CoA ligase, putative
- PF3D7_1437800: 41-2 protein antigen precursor trafficking protein particle complex subunit 5, putative
- PF3D7_1437900: HSP40, subfamily A
- PF3D7_1438400: metacaspase-2
- PF3D7_1438500: cleavage and polyadenylation specificity factor subunit 3, putative
- PF3D7_1438900: thioredoxin peroxidase 1
- PF3D7_1439400: cytochrome b-c1 complex subunit Rieske, putative
- PF3D7_1439900: triosephosphate isomerase
- PF3D7_1440300: delta-aminolevulinic acid dehydratase porphobilinogen synthase, HemB
- PF3D7_1441200: 60S ribosomal protein L1, putative
- PF3D7_1441400: FACT complex subunit SSRP1, putative
- PF3D7_1443100: conserved Plasmodium protein, unknown function
- PF3D7_1443700: dephospho-CoA kinase
- PF3D7_1443900: heat shock protein 90, putative
- PF3D7_1444800: fructose-bisphosphate aldolase
- PF3D7_1445100: histidine--tRNA ligase, putative
- PF3D7_1446200: M17 leucyl aminopeptidase
- PF3D7_1446400: pyruvate dehydrogenase E1 component subunit beta
- PF3D7_1446500: Nup313
- PF3D7_1447900: multidrug resistance protein 2, MDR2
- PF3D7_1450600: S-adenosylmethionine-dependent methyltransferase, putative
- PF3D7_1450900: acetyl-CoA acetyltransferase, putative
- PF3D7_1451100: elongation factor 2
- PF3D7_1451200: conserved Plasmodium protein, unknown function
- PF3D7_1453500: NAD(P) transhydrogenase, putative, nth
- PF3D7_1453700: co-chaperone p23
- PF3D7_1453800: glucose-6-phosphate dehydrogenase-6-phosphogluconolactonase
- PF3D7_1454400: aminopeptidase P
- PF3D7_1454500: iron-sulfur cluster assembly protein ISCU
- PF3D7_1454700: 6-phosphogluconate dehydrogenase, decarboxylating, putative
- PF3D7_1456800: V-type H(+)-translocating pyrophosphatase, putative, VP1
- PF3D7_1457000: signal peptide peptidase
- PF3D7_1457200: thioredoxin 1
- PF3D7_1457500: vacuolar protein sorting-associated protein 4
- PF3D7_1458900: golgi apparatus membrane protein TVP23, putative
- PF3D7_1460400: ubiquitin carboxyl-terminal hydrolase isozyme L3
- PF3D7_1460700: 60S ribosomal protein L27
- PF3D7_1460900: ribosomal protein S10, apicoplast, putative
- PF3D7_1461200: U3 small nucleolar ribonucleoprotein protein IMP3, putative
- PF3D7_1461900: valine--tRNA ligase, putative
- PF3D7_1462700: cytochrome c1, heme protein, mitochondrial, putative, CYTC1
- PF3D7_1462800: glyceraldehyde-3-phosphate dehydrogenase
- PF3D7_1463200: replication factor C subunit 3, putative
- PF3D7_1464600: serine/threonine protein phosphatase uis2, putative
- PF3D7_1464700: ATP synthase (C/AC39) subunit, putative
- PF3D7_1464900: ATP-dependent zinc metalloprotease FTSH, putative
- PF3D7_1465900: 40S ribosomal protein S3
- PF3D7_1466300: 26S proteasome regulatory subunit RPN2, putative
- PF3D7_1467300: 1-deoxy-D-xylulose 5-phosphate reductoisomerase
- PF3D7_1467600: conserved Plasmodium protein, unknown function
- PF3D7_1469300: pre-rRNA-processing protein pno1, putative
- PF3D7_1470600: RAP21
- PF3D7_1470900: proteasome subunit beta type-2, putative
- PF3D7_1471100: exported protein 2
- PF3D7_1472100: protein transport protein YIP1, putative
- PF3D7_1472900: dihydroorotase, putative
- PF3D7_1474000: probable protein, unknown function
- PF3D7_1474800: proteasome subunit alpha type-1, putative
- PF3D7_1475300: COX11 cytochrome c oxidase assembly protein putative
- PF3D7_1476500: probable protein, unknown function
- PF3D7_1476800: lysophospholipase, putative
- PF3D7_1478600: EMP1-trafficking protein

Pathway name: Protein-protein associations involving proteases (part 2 of 2)
